Riboflavin metabolism in Cereibacter sphaeroides
Subsystem of Imam2013 - Metabolic network in Rhodobacter sphaeroides (iRsp1140) (BioModels MODEL1304240000), a genome-scale metabolic model of Cereibacter sphaeroides. It holds 10 reactions and 8 genes.

1. GTP cyclohydrolase II / 3,4-dihydroxy-2-butanone 4-phosphate synthase
   D-Ribulose5-phosphate -> 3,4-Dihydroxy-2-butanone4-phosphate + Formate  (cytosol)
   Genes: RSP_0846 or RSP_0757

2. 6,7-dimethyl-8-ribityllumazine synthase
   5-Amino-6-(1-D-ribitylamino)uracil + 3,4-Dihydroxy-2-butanone4-phosphate -> 6,7-Dimethyl-8-(1-D-ribityl)lumazine + 2 H2O + Orthophosphate + H  (cytosol)
   Genes: RSP_0756

3. riboflavin synthase
   2 6,7-Dimethyl-8-(1-D-ribityl)lumazine -> Riboflavin + 5-Amino-6-(1-D-ribitylamino)uracil  (cytosol)
   Genes: RSP_0758

4. FMN adenylyltransferase / riboflavin kinase
   ATP + Riboflavin <-> ADP + FMN + H  (cytosol)
   Genes: RSP_2304

5. FMN adenylyltransferase / riboflavin kinase
   ATP + FMN + H <-> Diphosphate + FAD  (cytosol)
   Genes: RSP_2304

6. GTP cyclohydrolase II / 3,4-dihydroxy-2-butanone 4-phosphate synthase
   GTP + 3 H2O -> Formate + 2,5-Diamino-6-(5'-phosphoribosylamino)-4-pyrimidineone + Diphosphate + H  (cytosol)
   Genes: RSP_0846 or RSP_0757

7. diaminohydroxyphosphoribosylaminopyrimidine deaminase / 5-amino-6-(5-phosphoribosylamino)uracil reductase
   2,5-Diamino-6-(5'-phosphoribosylamino)-4-pyrimidineone + H2O -> 5-Amino-6-(5'-phosphoribosylamino)uracil + NH3  (cytosol)
   Genes: RSP_0393

8. diaminohydroxyphosphoribosylaminopyrimidine deaminase / 5-amino-6-(5-phosphoribosylamino)uracil reductase
   5-Amino-6-(5'-phosphoribitylamino)uracil + NADP <-> 5-Amino-6-(5'-phosphoribosylamino)uracil + NADPH + H  (cytosol)
   Genes: RSP_0393

9. nicotinate-nucleotide--dimethylbenzimidazole phosphoribosyltransferase
   NicotinateD-ribonucleotide + Dimethylbenzimidazole <-> Nicotinate + N1-(5-Phospho-alpha-D-ribosyl)-5,6-dimethylbenzimidazole + H  (cytosol)
   Genes: RSP_2428

10. RXN1288
   5-Amino-6-(5'-phosphoribitylamino)uracil + H2O -> 5-Amino-6-(1-D-ribitylamino)uracil + Orthophosphate  (cytosol)
   Genes: ?